Organism: Xanthomonas oryzae pv. oryzae (strain PXO99A)

Sub-pathway: spermidine from putrescine
Step 1 of 1: Polyamine aminopropyltransferase, gene speE (PXO_03650), UniProt B2SHF6, EC 2.5.1.16
  S-adenosyl 3-(methylsulfanyl)propylamine + putrescine = S-methyl-5'-thioadenosine + spermidine + H(+) [RHEA:12721]
  Location: Cytoplasm
  Evidence for the pathway: by sequence model

Pathway: spermidine biosynthesis (amine and polyamine biosynthesis) in Xanthomonas oryzae pv. oryzae (strain PXO99A).
